zomepirac glucuronide
Mus musculus, Comparative Toxicogenomics Database, MeSH C027368

Zomepirac glucuronide binds to protein:
- Dpp4 (PMID 11895555)
